POLQ (DNA polymerase theta)
Homo sapiens, OmniPath curated transcription factor targets

Targets, with the resources that list them (1):
- TP53 (tumor protein p53): KEGG
